tRNA aminoacylation for mitochondrial protein translation (Dmel)
GO-CAM causal activity model. Organism: Drosophila melanogaster.

Activities in causal order:
1. leucine-tRNA ligase activity, enabled by LeuRS-m [GO_REF:0000033]
   mt:tRNA:Leu-TAG + mt:tRNA:Leu-TAA + L-leucine zwitterion (located in mitochondrial matrix) => Leu-tRNA(Leu)
   occurs in: mitochondrial matrix
   part of: tRNA aminoacylation for protein translation [GO_REF:0000033]
   provides input for step 24 (mEFTu1 translation elongation factor activity)

2. alanine-tRNA ligase activity, enabled by AlaRS-m [GO_REF:0000033]
   mt:tRNA:Ala-TGC + L-alanine (located in mitochondrial matrix) => Ala-tRNA(Ala)
   occurs in: mitochondrial matrix
   part of: tRNA aminoacylation for protein translation [GO_REF:0000033]
   provides input for step 24 (mEFTu1 translation elongation factor activity)

3. arginine-tRNA ligase activity, enabled by ArgRS-m [GO_REF:0000033]
   mt:tRNA:Arg-TCG + L-argininium(1+) (located in mitochondrial matrix) => Arg-tRNA(Arg)
   occurs in: mitochondrial matrix
   part of: tRNA aminoacylation for protein translation [GO_REF:0000033]
   provides input for step 24 (mEFTu1 translation elongation factor activity)

4. glycine-tRNA ligase activity, enabled by GlyRS [GO_REF:0000033]
   mt:tRNA:Gly-TCC + glycine zwitterion (located in mitochondrial matrix) => Gly-tRNA(Gly)
   occurs in: mitochondrial matrix
   part of: tRNA aminoacylation for mitochondrial protein translation [GO_REF:0000033]
   provides input for step 24 (mEFTu1 translation elongation factor activity)

5. histidine-tRNA ligase activity, enabled by HisRS [GO_REF:0000033]
   mt:tRNA:His-GTG + L-histidine zwitterion (located in mitochondrial matrix) => His-tRNA(His)
   occurs in: mitochondrial matrix
   part of: tRNA aminoacylation for protein translation [GO_REF:0000033]
   provides input for step 24 (mEFTu1 translation elongation factor activity)

6. asparagine-tRNA ligase activity, enabled by AsnRS-m [GO_REF:0000033]
   mt:tRNA:Asn-GTT + L-asparagine zwitterion (located in mitochondrial matrix) => Asn-tRNA(Asn)
   occurs in: mitochondrial matrix
   part of: amino acid activation [GO_REF:0000033]
   provides input for step 24 (mEFTu1 translation elongation factor activity)

7. aspartate-tRNA ligase activity, enabled by AspRS-m [GO_REF:0000033]
   mt:tRNA:Asp-GTC + L-aspartate(1-) (located in mitochondrial matrix) => Asp-tRNA(Asp)
   occurs in: mitochondrial matrix
   part of: amino acid activation [GO_REF:0000033]
   provides input for step 24 (mEFTu1 translation elongation factor activity)

8. glutamate-tRNA ligase activity, enabled by GluRS-m [GO_REF:0000033]
   mt:tRNA:Glu-TTC + L-glutamate(1-) (located in mitochondrial matrix) => Glu-tRNA(Glu)
   occurs in: mitochondrial matrix
   part of: tRNA aminoacylation for protein translation [GO_REF:0000033]
   provides input for step 24 (mEFTu1 translation elongation factor activity)

9. isoleucine-tRNA ligase activity, enabled by IleRS-m [GO_REF:0000033]
   mt:tRNA:Ile-GAT + L-isoleucine zwitterion (located in mitochondrial matrix) => Ile-tRNA(Ile)
   occurs in: mitochondrial matrix
   part of: amino acid activation [GO_REF:0000033]
   provides input for step 24 (mEFTu1 translation elongation factor activity)

10. lysine-tRNA ligase activity, enabled by LysRS [GO_REF:0000033]
   mt:tRNA:Lys-CTT + L-lysinium(1+) (located in mitochondrial matrix) => Lys-tRNA(Lys)
   occurs in: mitochondrial matrix
   part of: tRNA aminoacylation for protein translation [GO_REF:0000033]
   provides input for step 24 (mEFTu1 translation elongation factor activity)

11. methionine-tRNA ligase activity, enabled by MetRS-m [GO_REF:0000033]
   mt:tRNA:Met-CAT + L-methionine zwitterion (located in mitochondrial matrix) => Met-tRNA(Met)
   occurs in: mitochondrial matrix [GO_REF:0000024]
   part of: tRNA aminoacylation for protein translation [GO_REF:0000033]
   provides input for step 24 (mEFTu1 translation elongation factor activity)

12. phenylalanine-tRNA ligase activity, enabled by PheRS-m [PMID 34878141]
   mt:tRNA:Phe-GAA + L-phenylalanine zwitterion (located in mitochondrial matrix) => Phe-tRNA(Phe)
   occurs in: mitochondrial matrix
   part of: tRNA aminoacylation for protein translation [PMID 34878141]
   provides input for step 24 (mEFTu1 translation elongation factor activity)

13. proline-tRNA ligase activity, enabled by ProRS-m [GO_REF:0000033]
   mt:tRNA:Pro-TGG + L-proline zwitterion (located in mitochondrial matrix) => Pro-tRNA(Pro)
   occurs in: mitochondrial matrix
   part of: tRNA aminoacylation for protein translation [GO_REF:0000033]
   provides input for step 24 (mEFTu1 translation elongation factor activity)

14. threonine-tRNA ligase activity, enabled by ThrRS [GO_REF:0000033]
   mt:tRNA:Thr-TGT + L-threonine zwitterion (located in mitochondrial matrix) => Thr-tRNA(Thr)
   occurs in: mitochondrial matrix
   part of: tRNA aminoacylation for protein translation [GO_REF:0000033]
   provides input for step 24 (mEFTu1 translation elongation factor activity)

15. tryptophan-tRNA ligase activity, enabled by TrpRS-m [GO_REF:0000033]
   mt:tRNA:Trp-TCA + L-tryptophan zwitterion (located in mitochondrial matrix) => Trp-tRNA(Trp)
   occurs in: mitochondrial matrix [GO_REF:0000033]
   part of: amino acid activation [GO_REF:0000033]
   provides input for step 24 (mEFTu1 translation elongation factor activity)

16. tyrosine-tRNA ligase activity, enabled by TyrRS-m [GO_REF:0000033]
   mt:tRNA:Tyr-GTA + L-tyrosine zwitterion (located in mitochondrial matrix) => tRNA(Tyr)
   occurs in: mitochondrial matrix
   part of: tRNA aminoacylation for protein translation [GO_REF:0000002]
   provides input for step 24 (mEFTu1 translation elongation factor activity)

17. valine-tRNA ligase activity, enabled by ValRS-m [GO_REF:0000033]
   mt:tRNA:Val-TAC + L-valine zwitterion (located in mitochondrial matrix) => Val-tRNA(Val)
   occurs in: mitochondrial matrix
   part of: tRNA aminoacylation for protein translation [GO_REF:0000033]
   provides input for step 24 (mEFTu1 translation elongation factor activity)

18. cysteine-tRNA ligase activity, enabled by CysRS-m [GO_REF:0000033]
   mt:tRNA:Cys-GCA + L-cysteine zwitterion (located in mitochondrial matrix) => Cys-tRNA(Cys)
   occurs in: mitochondrial matrix
   part of: tRNA aminoacylation for protein translation [GO_REF:0000033]
   provides input for step 24 (mEFTu1 translation elongation factor activity)

19. glutamate-tRNA ligase activity, enabled by GluRS-m [GO_REF:0000033]
   input: L-glutamate(1-) (located in mitochondrial matrix); mt:tRNA:Gln-TTG
   occurs in: mitochondrial matrix
   part of: glutaminyl-tRNAGln biosynthesis via transamidation
   provides input for step 23 (GatA glutaminyl-tRNA synthase (glutamine-hydrolyzing) activity) [GO_REF:0000033]

20. tRNA ligase activator activity, enabled by Slimp (part of serine-tRNA ligase complex) [PMID 30943413]
   input: SerRS-m [PMID 30943413]
   occurs in: mitochondrial matrix [PMID 30943413]
   part of: tRNA aminoacylation for mitochondrial protein translation [PMID 30943413]
   directly positively regulates (+) step 21 (SerRS-m serine-tRNA ligase activity) [PMID 30943413]

21. serine-tRNA ligase activity, enabled by SerRS-m (part of serine-tRNA ligase complex) [PMID 30943413]
   input: L-serine zwitterion (located in mitochondrial matrix) [PMID 30943413]
   occurs in: mitochondrial matrix
   part of: tRNA aminoacylation for mitochondrial protein translation [PMID 23677612]
   provides input for step 24 (mEFTu1 translation elongation factor activity) [PMID 30943413]

22. activity of GatC (part of glutamyl-tRNA(Gln) amidotransferase complex) [GO_REF:0000015]
   occurs in: mitochondrial matrix [GO_REF:0000111]
   part of: glutaminyl-tRNAGln biosynthesis via transamidation [PMID 26761199]
   is constitutively upstream of step 23 (GatA glutaminyl-tRNA synthase (glutamine-hydrolyzing) activity) [PMID 26761199]

23. glutaminyl-tRNA synthase (glutamine-hydrolyzing) activity, enabled by GatA (part of glutamyl-tRNA(Gln) amidotransferase complex) [PMID 26761199]
   L-glutamine zwitterion (located in mitochondrial matrix) => 3'-(L-glutaminyl)adenylyl zwitterionic group [PMID 26761199]
   occurs in: mitochondrial matrix [PMID 26761199]
   part of: glutaminyl-tRNAGln biosynthesis via transamidation [PMID 26761199]
   provides input for step 24 (mEFTu1 translation elongation factor activity) [PMID 26761199]

24. translation elongation factor activity, enabled by mEFTu1 [GO_REF:0000033]
   input: alpha-aminoacyl-tRNA
   occurs in: mitochondrial matrix
   part of: mitochondrial translational elongation
Other statements:
- GatB

Gene products: AlaRS-m, ArgRS-m, AsnRS-m, AspRS-m, CysRS-m, GatA, GatB, GatC, GluRS-m, GlyRS, HisRS, IleRS-m, LeuRS-m, LysRS, MetRS-m, PheRS-m, ProRS-m, SerRS-m, Slimp, ThrRS, TrpRS-m, TyrRS-m, ValRS-m, mEFTu1, mt:tRNA:Ala-TGC, mt:tRNA:Arg-TCG, mt:tRNA:Asn-GTT, mt:tRNA:Asp-GTC, mt:tRNA:Cys-GCA, mt:tRNA:Gln-TTG, mt:tRNA:Glu-TTC, mt:tRNA:Gly-TCC, mt:tRNA:His-GTG, mt:tRNA:Ile-GAT, mt:tRNA:Leu-TAA, mt:tRNA:Leu-TAG, mt:tRNA:Lys-CTT, mt:tRNA:Met-CAT, mt:tRNA:Phe-GAA, mt:tRNA:Pro-TGG, mt:tRNA:Thr-TGT, mt:tRNA:Trp-TCA, mt:tRNA:Tyr-GTA, mt:tRNA:Val-TAC